Organism: Bacillus subtilis subsp. subtilis str. 168
Source: Abasy Atlas
Method: natural decomposition of the regulatory network into locally independent modules

Genes:
- gamA
- gamP
- sigY: RNA polymerase sigma factor SigY
- ybgA: GntR family transcriptional regulator
- ybgB: membrane protein
- yxlC: hypothetical protein
- yxlD: negative regulatory protein YxlD
- yxlE: negative regulatory protein YxlE
- yxlF: ABC transporter ATP-binding protein
- yxlG: transmembrane protein YxlG

Regulatory module: Module M118: N-acetylglucosamine metabolic process
Enriched processes: N-acetylglucosamine metabolic process (GO:0006044, q = 2.9e-02); N-acetylneuraminate catabolic process (GO:0019262, q = 3.9e-02)
